EC 3.5.1.53, N-carbamoylputrescine amidase (SABIO-RK enzyme)
Other names: N-carbamoylputrescine amidohydrolase; carbamoylputrescine hydrolase; NCP
Class: Hydrolases > Acting on carbon-nitrogen bonds, other than peptide bonds > In linear amides

Reactions measured:
- H2O + N-Carbamoylputrescine <-> CO2 + NH3 + Putrescine